# Uldazepam (USAN/INN)
KEGG drug D06263

Properties
* Formula: C18H15Cl2N3O
* Exact mass: 359.0592
* Mol weight: 360.23

Efficacy
* Sedative-hypnotic

Comment
* Benzodiazepine derivative

Cross-references
* CAS: 28546-58-9
* PubChem: 47207921
* ChEBI: 229868
* LigandBox: D06263
* NIKKAJI: J20.172C
